A KEGG ortholog group

Pathways
* Cytokine-cytokine receptor interaction (map04060)
* Viral protein interaction with cytokine and cytokine receptor (map04061)
* Chemokine signaling pathway (map04062)

Functional classification
* KEGG Orthology (KO) > Brite Hierarchies > Protein families: signaling and cellular processes > Cytokines and neuropeptides
* Cytokines and neuropeptides > Cytokines > Chemokines

The ortholog described above: C-C motif chemokine 27
KEGG ortholog K16598
Symbol: CCL27

Genes in model organisms
* Homo sapiens (human): CCL27
* Mus musculus (house mouse): Ccl27al, Gm2506, Ccl27b, Gm20878, 100861978, Gm21586, Ccl27a, Gm21953
* Rattus norvegicus (rat): Ccl27

References
* Ishikawa-Mochizuki I et al. Molecular cloning of a novel CC chemokine, interleukin-11 receptor alpha-locus chemokine (ILC), which is located on chromosome 9p13 and a potential homologue of a CC chemokine encoded by molluscum contagiosum virus. FEBS Lett 460:544-8 (1999) doi:10.1016/S0014-5793(99)01406-4
